Reaction: 3-hydroxy-(6Z,9Z)-decadienoyl-CoA (MNXM1091766) = (2E,6Z,9Z)-decatrienoyl-CoA (MNXM1092792) + H2O (WATER)
Not balanced or not checked.
Compounds:
- 3-hydroxy-(6Z,9Z)-decadienoyl-CoA (MNXM1091766; biggM:3hdc69coa)
- (2E,6Z,9Z)-decatrienoyl-CoA (MNXM1092792; biggM:dc269coa)
- H2O (WATER; mnx:WATER), H2O, charge 0, SMILES [H]O[H]

The same reaction in each source database:
- BiGG: 3-hydroxy-(6Z,9Z)-decadienoyl-CoA = H2O H2O + (2E,6Z,9Z)-decatrienoyl-CoA

Names: Enoyl-CoA hydratase (10:3(2E,6Z,9Z))

Source identifiers: BiGG ECH103_2E6Z9Z_m
MetaNetX MNXR156050
